MOB1A
Type: protein
Organism: Homo sapiens
Identifier: Q9H8S9
Protein name: MOB kinase activator 1A

Targets:
1. MOB1A up-regulates LATS1 by binding. PMID 21084559
2. MOB1A up-regulates LATS1/2 (protein family) by binding. PMID 21084559
3. MOB1A up-regulates LATS2 by binding. PMID 21084559